Pathway figure: Proposed model for the neuroprotective effects of XJDH in OGD/R injury
Paper: Neuroprotective Effect of Modified Xijiao Dihuang Decoction against Oxygen-Glucose Deprivation and Reoxygenation-Induced Injury in PC12 Cells: Involvement of TLR4-MyD88/NF-κB Signaling Pathway. Xu Zhang, et al. Evid Based Complement Alternat Med. 2017;2017:3848595. PMC5682898, F7
Possible Homo sapiens genes, matched automatically to the figure's text: TLR4, MYD88, TRAF6

Caption: Proposed model for the neuroprotective effects of XJDH in OGD/R injury. XJDH inhibits TLR4/MyD88/NF-κB signaling to ameliorate neuroinflammation and OGD/R injury.
